EC 3.1.3, Phosphoric monoester hydrolases (SABIO-RK enzyme)
Class: Hydrolases > Acting on ester bonds > Phosphoric monoester hydrolases

Reactions measured:
- H2O + dTMP <-> Phosphate + Thymidine
- H2O + dUMP <-> Phosphate + 2'-Deoxyuridine
- H2O + D-Fructose 2-phosphate <-> Phosphate + D-Fructose
- H2O + NADP+ <-> Phosphate + NAD+
- H2O + Pyridoxal phosphate <-> Phosphate + Pyridoxal
- Phosphate + Pyridoxine <-> H2O + Pyridoxine phosphate
- Phosphate + Thiamin <-> H2O + Thiamine monophosphate
- Phosphate + Pyridoxamine <-> H2O + Pyridoxamine phosphate
- Phosphate + N-Acetyl-D-mannosamine <-> H2O + N-Acetyl-D-mannosamine 6-phosphate
- H2O + 4-Nitrophenyl phosphate <-> Phosphate + p-Nitrophenol
- H2O + Sphinganine 1-phosphate <-> Phosphate + Sphinganine
- H2O + Sphingosine 1-phosphate <-> Phosphate + Sphingosine
- H2O + Ceramide 1-phosphate <-> Phosphate + N-Acylsphingosine
- H2O + 2-Deoxyecdysone 22-phosphate <-> Phosphate + 2-Deoxyecdysone
- H2O + 22-Deoxy-20-hydroxyecdysone 3-phosphate <-> Phosphate + 22-Deoxy-20-hydroxyecdysone
- H2O + 20-Hydroxyecdysone 22-phosphate <-> Phosphate + 20-Hydroxyecdysone
- H2O + Ecdysone 22-phosphate <-> Phosphate + Ecdysone
- H2O + 3'-Azido-3'-deoxythymidine 5'-phosphate <-> Phosphate + Zidovudine
- H2O + E-5-(2-Bromovinyl)-2'-deoxyuridine monophosphate <-> Phosphate + E-5-(2-Bromovinyl)-2'-deoxyuridine
- H2O + 5-fluorodeoxyuridine monophosphate <-> Phosphate + 5-Fluorodeoxyuridine
- H2O + 2',3'-Didehydro-3'-deoxythymidine 5'-phosphate <-> Phosphate + Stavudine
- H2O + 2 Glucose 1,6-bisphosphate <-> 2 Phosphate + Glucose 6-phosphate + Glucose 1-phosphate
- H2O + Mannose 1,6-bisphosphate <-> Unknown + Phosphate
- H2O + Diphosphate <-> 2 Phosphate
- ADP + H2O <-> Phosphate + AMP
- ATP + H2O <-> ADP + Phosphate
- H2O + CDP <-> Phosphate + CMP
- H2O + CTP <-> Phosphate + CDP
- H2O + Adenosine 2'-phosphate <-> Phosphate + Adenosine
- H2O + Adenosine 3'-phosphate <-> Phosphate + Adenosine
- [Isocitrate dehydrogenase (NADP+)] phosphate <-> Phosphate + [Isocitrate dehydrogenase (NADP+)]
- H2O + NADPH <-> Phosphate + NADH
- H2O + Fructose 1,6-bisphosphate <-> Phosphate + Fructose 6-phosphate
- H2O + Phosphoprotein <-> Phosphate + Protein
- H2O + Ribose 5-phosphate <-> Phosphate + Ribose
- H2O + 2-Deoxy-D-ribose 5-phosphate <-> Phosphate + 2-Deoxy-D-ribose
- H2O + Phosphotyrosine <-> Phosphate + Tyrosine
- H2O + Arabinose 5-phosphate <-> Phosphate + Arabinose
- H2O + Fructose 6-phosphate <-> Phosphate + Fructose
- H2O + CMP <-> Phosphate + Cytidine
- H2O + AMP <-> Phosphate + Adenosine
- H2O + Glucose 6-phosphate <-> Phosphate + Glucose
- H2O + O-Phosphocholine-Rab1b-GDP <-> Choline phosphate + Rab1b-GDP
- H2O + Bis-4-nitrophenyl phosphate <-> 4-Nitrophenyl phosphate + p-Nitrophenol
- H2O + o-Nitrophenyl-beta-D-galactoside <-> beta-D-Galactose + o-Nitrophenol